# Mapk12

Organism: Mus musculus
Source: iPTMnet
Note: the organism is that of the substrates

Substrates (phosphorylation sites) (1):
- Myod1 (myogenic differentiation 1): S199 (RLIMS-P); S200 (RLIMS-P); PMID 20026657
